Candidate Homo sapiens genes, from OCR of the figure and alias matching: EGF, HBEGF, LRP1
Candidate Mus musculus genes, from OCR of the figure and alias matching: Egf, Hbegf, Lrp1, ba

Caption: A. Cellular intoxication of DT-like toxins. DT-like toxins bind host membrane-bound receptors and enter via receptor-mediated endocytosis. Protease cleavage of the peptide backbone results in a single disulfide-linked chain. Upon endosomal acidification, the A domain of DT is translocated into the cytosol by insertion of the translocation domain into the endosomal membrane and reduction of the disulfide bond. Conversely, PE undergoes retrograde trafficking to the ER, where reduction of the disulfide and interactions with ER-associated chaperone proteins like PDI promote translocation of the A domain through a Sec61-like channel into the cytosol. Once in the cytosol, the A domains of DT-like toxins ADP-ribosylate EF2, inhibiting protein synthesis and killing the cell. Cholix can utilize LRP1 to enter cells and may follow the PE intoxication pathway.
Paper: Novel bacterial ADP-ribosylating toxins: structure and function. Nathan C. Simon, et al. Nat Rev Microbiol. ;12(9):599-611. PMC5846498, F2
Pathway figure: Novel bacterial ADP-ribosylating toxins: structure and function
